sesn3 (ZFIN:ZDB-GENE-040426-2924)
Organism: Danio rerio
Type: Gene Ontology causal activity model

Annotated activities:
- sesn3 acts causally upstream of or within locomotory behavior [mutant phenotype: PMID 25615886]